Causal activity model. Organism: Saccharomyces cerevisiae S288C.

1. protein carrier activity, enabled by RTT105 [direct assay: PMID 30065069]
   occurs in: nucleus [PMID 14562095]
   part of: protein import into nucleus (input CPX-21) [PMID 30065069]
   is causally upstream of or within telomere maintenance [mutant phenotype: PMID 33724421]; heterochromatin formation [mutant phenotype: PMID 33724421]
   is causally upstream of, negative effect (-) double-strand break repair via alternative nonhomologous end joining [mutant phenotype: PMID 34140406]

2. activity of CPX-21 [direct assay: PMID 34741010]
   occurs in: nucleus [PMID 34741010]

3. ATPase regulator activity, enabled by RTT105 [direct assay: PMID 39145931]
   input: RAD51 [PMID 39145931]

4. activity of RTT105 [mutant phenotype: PMID 33724421]
   part of: telomere maintenance [PMID 33724421]

5. activity of RTT105 [mutant phenotype: PMID 33724421]
   part of: heterochromatin formation [PMID 33724421]

6. activity of RTT105 [mutant phenotype: PMID 34140406]
   part of: double-strand break repair via homologous recombination [PMID 34140406]

7. activity of RTT105 [mutant phenotype: PMID 34140406]
   part of: double-strand break repair via break-induced replication [PMID 34140406]

Gene products: CPX-21, RAD51, RTT105

Model: Rtt105p chaperone for replication protein A